Parkinson's disease (SBML model, repository biomodels-net/path2models)

Organism: Homo sapiens
Annotated as: KEGG hsa05012

Model of “Parkinson's disease” in “Homo sapiens (human)”
Parkinson's disease (PD) is a progressive neurodegenerative movement disorder that results primarily from the death of dopaminergic neurons in the substantia nigra. Mutations in alpha-synuclein, UCHL1 (a ubiquitin carboxy-terminal hydrolase L1), parkin, DJ1 (a parkin-associated protein involved with oxidative stress), and PINK1 (a putative serine threonine kinase) are known to cause early-onset PD. These pathogenic mutations are associated with disease through pathogenic pathways that may commonly lead proteasome dysfunction, mitochondrial impairment, and oxidative stress. Point mutations in alpha-synuclein lead to excessive intracellular accumulation and protofibril formation. Decrease in the amount of soluble alpha-synuclein tends to increase free cytoplasmic dopamine and the formation of reactive oxygen species (ROS). Modification of parkin and UCHL1 are associated with the ubiquitin-proteasome system pathway and may increase proteotoxic stress. Mutations in parkin, DJ1, and PINK1 may alter mitochondiral activity, potentially impairing proteasomal function. Environmental toxins such as N-methyl-4-phenyl-1,2,3,6-tetrahydropyridine (MPTP) and rotenone can cause mitochondrial dysfunction and oxidative stress.
Original Entry
KGML comment: “Creation date: May 20, 2011 16:57:46 +0900 (GMT+09:00)”
KGML version was: 0.71


Species
- LRRK2: symbol qual_LRRK2; KEGG hsa:120892; GeneID 120892; OMIM:609007; Ensembl ENSG00000188906; UniProt Q5S007 LRRK2; UniProt Q17RV3; hgnc HGNC:18618; EC 2.7.11.1. Original Kegg Entry Description for “LRRK2, AURA17, DARDARIN, PARK8, RIPK7, ROCO2”: leucine-rich repeat kinase 2
- Ubiquitin mediated proteolysis: symbol qual_Ubiquitin_mediated_proteolysis; KEGG hsa04120; GO:0016567. Original Kegg Entry Ubiquitin mediated proteolysis - Homo sapiens (human)
- Proteasome: symbol qual_Proteasome; KEGG hsa03050; GO:0000502. Original Kegg Entry Proteasome - Homo sapiens (human)
- Apoptosis: symbol qual_Apoptosis; KEGG hsa04210; GO:0006915. Original Kegg Entry Apoptosis - Homo sapiens (human)
- UBA: symbol qual_UBA; KEGG hsa:7317; KEGG hsa:7318; GeneID 7317; GeneID 7318; OMIM:314370; OMIM:191325; Ensembl ENSG00000130985; Ensembl ENSG00000182179. Original Kegg Entry Description for “UBA1, A1S9, A1S9T, A1ST, AMCX1, GXP1, MGC4781, POC20, SMAX2, UBA1A, UBE1, UBE1X”: ubiquitin-like modifier activating enzyme 1 (EC:6.3.2.19) Description for “UBA7, D8, MGC12713, UBA1B, UBE1L, UBE2”: ubiquitin-like modifier activating enzyme 7
- UBB: symbol qual_UBB; KEGG hsa:7314; GeneID 7314; OMIM:191339; Ensembl ENSG00000170315; UniProt P0CG47 UBB; UniProt Q5U5U6; hgnc HGNC:12463. Original Kegg Entry Description for “UBB, FLJ25987, MGC8385, RPS27A, UBA52, UBC”: ubiquitin B
- UBE2L: symbol qual_UBE2L; KEGG hsa:7332; KEGG hsa:9246; GeneID 7332; GeneID 9246; OMIM:603721; OMIM:603890; Ensembl ENSG00000185651; Ensembl ENSG00000156587. Original Kegg Entry Description for “UBE2L3, E2-F1, L-UBC, UBCH7, UbcM4”: ubiquitin-conjugating enzyme E2L 3 (EC:6.3.2.19) Description for “UBE2L6, MGC40331, RIG-B, UBCH8”: ubiquitin-conjugating enzyme E2L 6 (EC:6.3.2.19)
- PARK2: symbol qual_PARK2; KEGG hsa:5071; GeneID 5071; OMIM:602544; Ensembl ENSG00000185345; UniProt O60260 PRKN; UniProt Q5VVX4 PRKN; UniProt Q5VVX3; hgnc HGNC:8607. Original Kegg Entry Description for “PARK2, AR-JP, LPRS2, PDJ, PRKN”: parkinson protein 2, E3 ubiquitin protein ligase (parkin)
- SEPT5: symbol qual_SEPT5; KEGG hsa:5413; GeneID 5413; OMIM:602724; Ensembl ENSG00000184702; UniProt Q99719 SEPTIN5; hgnc HGNC:9164; EC 3.1.5.1. Original Kegg Entry Description for “SEPT5, CDCREL, CDCREL-1, CDCREL1, H5, HCDCREL-1, PNUTL1”: septin 5 (EC:3.1.5.1)
- SNCAIP: symbol qual_SNCAIP; KEGG hsa:9627; GeneID 9627; OMIM:603779; Ensembl ENSG00000064692; UniProt Q9Y6H5 SNCAIP; UniProt Q9NVG1; hgnc HGNC:11139. Original Kegg Entry Description for “SNCAIP, MGC39814, SYPH1, Sph1”: synuclein, alpha interacting protein
- GPR37: symbol qual_GPR37; KEGG hsa:2861; GeneID 2861; OMIM:602583; Ensembl ENSG00000170775; UniProt O15354 GPR37; UniProt A4D0Y6 GPR37; hgnc HGNC:4494. Original Kegg Entry Description for “GPR37, EDNRBL, PAELR, hET(B)R-LP”: G protein-coupled receptor 37 (endothelin receptor type B-like)
- PARK7: symbol qual_PARK7; KEGG hsa:11315; GeneID 11315; OMIM:602533; Ensembl ENSG00000116288; UniProt Q99497 PARK7; hgnc HGNC:16369. Original Kegg Entry Description for “PARK7, DJ-1, DJ1, FLJ27376, FLJ34360, FLJ92274”: parkinson protein 7
- PINK1: symbol qual_PINK1; KEGG hsa:65018; GeneID 65018; OMIM:608309; Ensembl ENSG00000158828; UniProt Q9BXM7 PINK1; hgnc HGNC:14581; EC 2.7.11.1. Original Kegg Entry Description for “PINK1, BRPK, FLJ27236, PARK6”: PTEN induced putative kinase 1
- SNCA: symbol qual_SNCA; KEGG hsa:6622; GeneID 6622; OMIM:163890; Ensembl ENSG00000145335; UniProt P37840 SNCA; hgnc HGNC:11138. Original Kegg Entry Description for “SNCA, MGC110988, NACP, PARK1, PARK4, PD1”: synuclein, alpha (non A4 component of amyloid precursor)
- UCHL1: symbol qual_UCHL1; KEGG hsa:7345; GeneID 7345; OMIM:191342; Ensembl ENSG00000154277; UniProt P09936 UCHL1; hgnc HGNC:12513; EC 3.4.19.12. Original Kegg Entry Description for “UCHL1, PARK5, PGP_9.5, PGP9.5, PGP95, Uch-L1”: ubiquitin carboxyl-terminal esterase L1 (ubiquitin thiolesterase)
- MPTP: symbol qual_MPTP; KEGG C04599; CHEBI:17963. Original Kegg Entry MPTP All given names: 1-Methyl-4-phenyl-1,2,3,6-tetrahydropyridine MPTP Formula: C12H15N
- Rotenone: symbol qual_Rotenone; KEGG C07593; CHEBI:28201. Original Kegg Entry Rotenone Formula: C23H22O6
- CYCS: symbol qual_CYCS; KEGG hsa:54205; GeneID 54205; OMIM:123970; Ensembl ENSG00000172115; UniProt P99999 CYCS; hgnc HGNC:19986. Original Kegg Entry Description for “CYCS, CYC, HCS, THC4”: cytochrome c, somatic
- NDUFB3: symbol qual_NDUFB3; KEGG hsa:126328; KEGG hsa:374291; KEGG hsa:4535; KEGG hsa:4536; KEGG hsa:4537; KEGG hsa:4538; KEGG hsa:4539; KEGG hsa:4540. Original Kegg Entry Description for “NDUFA11, B14.7, CI-B14.7, FLJ76501”: NADH dehydrogenase (ubiquinone) 1 alpha subcomplex, 11, 14.7kDa (EC:1.6.5.3) Description for “NDUFS7, CI-20, CI-20KD, FLJ45860, FLJ46880, MGC120002, MY017, PSST”: NADH dehydrogenase (ubiquinone) Fe-S protein 7, 20kDa (NADH-coenzyme Q reductase) (EC:1.6.5.3 1.6.99.3) Description for “ND1, MTND1, MT-ND1”: NADH dehydrogenase, subunit 1 (complex I) Description for “ND2, MTND2, MT-ND2”: MTND2 Description for “ND3, MTND3, MT-ND3”: NADH dehydrogenase, subunit 3 (complex I) Description for “ND4, MTND4, MT-ND4”: NADH dehydrogenas
- SDH: symbol qual_SDH; KEGG hsa:6389; KEGG hsa:6390; KEGG hsa:6391; KEGG hsa:6392; GeneID 6389; GeneID 6390; GeneID 6391; GeneID 6392. Original Kegg Entry Description for “SDHA, CMD1GG, FP, PGL5, SDH1, SDH2, SDHF”: succinate dehydrogenase complex, subunit A, flavoprotein (Fp) Description for “SDHB, FLJ92337, IP, PGL4, SDH, SDH1, SDH2, SDHIP”: succinate dehydrogenase complex, subunit B, iron sulfur (Ip) Description for “SDHC, CYB560, CYBL, PGL3, QPS1, SDH3”: succinate dehydrogenase complex, subunit C, integral membrane protein, 15kDa Description for “SDHD, CBT1, PGL, PGL1, SDH4”: succinate dehydrogenase complex, subunit D, integral membrane protein
- UQCRC2: symbol qual_UQCRC2; KEGG hsa:10975; KEGG hsa:1537; KEGG hsa:27089; KEGG hsa:29796; KEGG hsa:440567; KEGG hsa:4519; KEGG hsa:7381; KEGG hsa:7384. Original Kegg Entry Description for “UQCR11, 0710008D09Rik, QCR10, UQCR”: ubiquinol-cytochrome c reductase, complex III subunit XI Description for “CYC1, UQCR4”: cytochrome c-1 Description for “UQCRQ, QCR8, QP-C, QPC, UQCR7”: ubiquinol-cytochrome c reductase, complex III subunit VII, 9.5kDa (EC:1.10.2.2) Description for “UQCR10, HSPC051, HSPC151, QCR9, UCCR7.2, UCRC”: ubiquinol-cytochrome c reductase, complex III subunit X Description for “UQCRHL”: ubiquinol-cytochrome c reductase hinge protein-like Description for “CYTB, MTCYB, MT-CYB”: cytochrome b Description for “UQCRB, FLJ92016, FLJ97033,
- COX: symbol qual_COX; KEGG hsa:125965; KEGG hsa:1327; KEGG hsa:1329; KEGG hsa:1337; KEGG hsa:1339; KEGG hsa:1340; KEGG hsa:1345; KEGG hsa:1346. Original Kegg Entry Description for “COX6B2, COXVIB2, CT59, FLJ46422, MGC119094”: cytochrome c oxidase subunit VIb polypeptide 2 (testis) Description for “COX4I1, COX4, COX4-1, COXIV, FLJ23483, MGC72016”: cytochrome c oxidase subunit IV isoform 1 (EC:1.9.3.1) Description for “COX5B, COXVB”: cytochrome c oxidase subunit Vb (EC:1.9.3.1) Description for “COX6A1, COX6A, COX6AL, MGC104500”: cytochrome c oxidase subunit VIa polypeptide 1 (EC:1.9.3.1) Description for “COX6A2, COX6AH, COXVIAH”: cytochrome c oxidase subunit VIa polypeptide 2 (EC:1.9.3.1) Description for “COX6B1, COX6B, COXG, COXVIb1”:
- ATP: symbol qual_ATP; KEGG hsa:10476; KEGG hsa:4508; KEGG hsa:4509; KEGG hsa:498; KEGG hsa:506; KEGG hsa:509; KEGG hsa:513; KEGG hsa:514. Original Kegg Entry Description for “ATP5H, ATPQ”: ATP synthase, H+ transporting, mitochondrial Fo complex, subunit d (EC:3.6.1.14) Description for “ATP6, ATPase6, MTATP6, MT-ATP6, RP”: ATP synthase F0 subunit 6 Description for “ATP8, ATPase8, MTATP8, MT-ATP8”: ATP synthase F0 subunit 8 Description for “ATP5A1, ATP5A, ATP5AL2, ATPM, MOM2, OMR, ORM, hATP1”: ATP synthase, H+ transporting, mitochondrial F1 complex, alpha subunit 1, cardiac muscle Description for “ATP5B, ATPMB, ATPSB, MGC5231”: ATP synthase, H+ transporting, mitochondrial F1 complex, beta polypeptide (EC:3.6.3.14) Description for
- HTRA2: symbol qual_HTRA2; KEGG hsa:27429; GeneID 27429; OMIM:606441; Ensembl ENSG00000115317; UniProt O43464 HTRA2; hgnc HGNC:14348; EC 3.4.21.108. Original Kegg Entry Description for “HTRA2, OMI, PARK13, PRSS25”: HtrA serine peptidase 2 (EC:3.4.21.108)
- SLC25A31: symbol qual_SLC25A31; KEGG hsa:291; KEGG hsa:292; KEGG hsa:293; KEGG hsa:5481; KEGG hsa:7416; KEGG hsa:7417; KEGG hsa:7419; KEGG hsa:83447. Original Kegg Entry Description for “SLC25A4, AAC1, ANT, ANT1, PEO2, PEO3, T1”: solute carrier family 25 (mitochondrial carrier; adenine nucleotide translocator), member 4 Description for “SLC25A5, 2F1, AAC2, ANT2, T2, T3”: solute carrier family 25 (mitochondrial carrier; adenine nucleotide translocator), member 5 Description for “SLC25A6, AAC3, ANT3, ANT3Y, MGC17525”: solute carrier family 25 (mitochondrial carrier; adenine nucleotide translocator), member 6 Description for “PPID, CYP-40, CYPD, MGC33096”: peptidylprolyl isomerase D (EC:5.2.1.8) Description for “VDAC1, MGC111064, PORIN, VDAC-1
- ATP: symbol qual_ATP_1; KEGG C00002; CHEBI:15422. Original Kegg Entry Adenosine 5'-triphosphate All given names: ATP Adenosine 5'-triphosphate Formula: C10H16N5O13P3
- ADP: symbol qual_ADP; KEGG C00008; CHEBI:16761. Original Kegg Entry Adenosine 5'-diphosphate All given names: ADP Adenosine 5'-diphosphate Formula: C10H15N5O10P2
- Phosphate: symbol qual_Phosphate; KEGG C00009; CHEBI:18367. Original Kegg Entry Orthophosphoric acid All given names: Orthophosphate Phosphate Phosphoric acid Orthophosphoric acid Formula: H3PO4
- Dopamine: symbol qual_Dopamine; KEGG C03758; CHEBI:18243. Original Kegg Entry 2-(3,4-Dihydroxyphenyl)ethylamine All given names: Dopamine 4-(2-Aminoethyl)-1,2-benzenediol 4-(2-Aminoethyl)benzene-1,2-diol 3,4-Dihydroxyphenethylamine 2-(3,4-Dihydroxyphenyl)ethylamine Formula: C8H11NO2
- O2-: symbol qual_O2; KEGG C00704; KEGG C00027; CHEBI:18421; CHEBI:16240. Original Kegg Entry O2- All given names: O2.- Superoxide anion O2- Formula: O2 Oxydol All given names: Hydrogen peroxide H2O2 Oxydol Formula: H2O2
- AMP: symbol qual_AMP; KEGG C00020; CHEBI:16027. Original Kegg Entry Adenosine 5'-phosphate All given names: AMP Adenosine 5'-monophosphate Adenylic acid Adenylate 5'-AMP 5'-Adenylic acid 5'-Adenosine monophosphate Adenosine 5'-phosphate Formula: C10H14N5O7P
- PPi: symbol qual_PPi; KEGG C00013; CHEBI:18361; CHEBI:29888. Original Kegg Entry PPi All given names: Diphosphate Diphosphoric acid Pyrophosphate Pyrophosphoric acid PPi Formula: H4P2O7
- Cyperquat: symbol qual_Cyperquat; KEGG C11310; CHEBI:641. Original Kegg Entry Cyperquat All given names: 1-Methyl-4-phenylpyridinium N-Methyl-4-phenylpyridine Cyperquat Formula: C12H12N
- Oxidative phosphorylation: symbol qual_Oxidative_phosphorylation; KEGG hsa00190. Original Kegg Entry Oxidative phosphorylation - Homo sapiens (human)
- L-Dopa: symbol qual_LDopa; KEGG C00355; CHEBI:15765. Original Kegg Entry Dihydroxy-L-phenylalanine All given names: 3,4-Dihydroxy-L-phenylalanine L-Dopa 3-Hydroxy-L-tyrosine L-beta-(3,4-Dihydroxyphenyl)alanine Levodopa Dihydroxy-L-phenylalanine Formula: C9H11NO4
- UBE2: symbol qual_UBE2; KEGG hsa:118424; KEGG hsa:51465; KEGG hsa:7326; KEGG hsa:7327; GeneID 118424; GeneID 51465; GeneID 7326; GeneID 7327. Original Kegg Entry Description for “UBE2J2, NCUBE-2, NCUBE2, PRO2121”: ubiquitin-conjugating enzyme E2, J2 (EC:6.3.2.19) Description for “UBE2J1, HSPC153, HSPC205, HSU93243, MGC12555, NCUBE-1, NCUBE1, UBC6, Ubc6p”: ubiquitin-conjugating enzyme E2, J1, U (EC:6.3.2.19) Description for “UBE2G1, E217K, UBC7, UBE2G”: ubiquitin-conjugating enzyme E2G 1 (EC:6.3.2.19) Description for “UBE2G2, UBC7”: ubiquitin-conjugating enzyme E2G 2 (EC:6.3.2.19)
- Tyrosine metabolism: symbol qual_Tyrosine_metabolism; KEGG hsa00350; GO:0006570. Original Kegg Entry Tyrosine metabolism - Homo sapiens (human)
- Prion diseases: symbol qual_Prion_diseases; KEGG hsa05020. Original Kegg Entry Prion diseases - Homo sapiens (human)
- Tyrosine: symbol qual_Tyrosine; KEGG C00082; CHEBI:17895. Original Kegg Entry Tyrosine All given names: L-Tyrosine (S)-3-(p-Hydroxyphenyl)alanine (S)-2-Amino-3-(p-hydroxyphenyl)propionic acid Tyrosine Formula: C9H11NO3
- TH: symbol qual_TH; KEGG hsa:7054; GeneID 7054; OMIM:191290; Ensembl ENSG00000180176; UniProt P07101 TH; UniProt P78428; hgnc HGNC:11782; EC 1.14.16.2. Original Kegg Entry Description for “TH, DYT14, DYT5b, TYH”: tyrosine hydroxylase
- SLC6A3: symbol qual_SLC6A3; KEGG hsa:6531; GeneID 6531; OMIM:126455; Ensembl ENSG00000142319; UniProt Q01959 SLC6A3; UniProt A2RUN4 SLC6A3; hgnc HGNC:11049. Original Kegg Entry Description for “SLC6A3, DAT, DAT1”: solute carrier family 6 (neurotransmitter transporter, dopamine), member 3
- CASP9: symbol qual_CASP9; KEGG hsa:842; GeneID 842; OMIM:602234; Ensembl ENSG00000132906; UniProt P55211 CASP9; UniProt Q59GG2; UniProt B4E1A3 CASP9; hgnc HGNC:1511. Original Kegg Entry Description for “CASP9, APAF-3, APAF3, CASPASE-9c, ICE-LAP6, MCH6, PPP1R56”: caspase 9, apoptosis-related cysteine peptidase
- CASP3: symbol qual_CASP3; KEGG hsa:836; GeneID 836; OMIM:600636; Ensembl ENSG00000164305; UniProt P42574 CASP3; hgnc HGNC:1504; EC 3.4.22.56. Original Kegg Entry Description for “CASP3, CPP32, CPP32B, SCA-1”: caspase 3, apoptosis-related cysteine peptidase
- APAF1: symbol qual_APAF1; KEGG hsa:317; GeneID 317; OMIM:602233; Ensembl ENSG00000120868; UniProt O14727 APAF1; hgnc HGNC:576. Original Kegg Entry Description for “APAF1, APAF-1, CED4, DKFZp781B1145”: apoptotic peptidase activating factor 1
- SLC18A: symbol qual_SLC18A; KEGG hsa:6570; KEGG hsa:6571; GeneID 6570; GeneID 6571; OMIM:193002; OMIM:193001; Ensembl ENSG00000036565; Ensembl ENSG00000165646. Original Kegg Entry Description for “SLC18A1, CGAT, VAT1, VMAT1”: solute carrier family 18 (vesicular monoamine), member 1 Description for “SLC18A2, MGC120477, MGC120478, MGC26538, SVAT, SVMT, VAT2, VMAT2”: solute carrier family 18 (vesicular monoamine), member 2

Logical rules
- UBB: 
   inputs: UBA (regulates)
- UBB: 
   inputs: UBE2L (regulates)
- UBB: 
   inputs: UBB (regulates)
- UBB: 
   inputs: UBB (regulates)
- UBB: 
   inputs: UBB (regulates)
- UBB: 
   inputs: UBB (regulates)
- CYCS: 
   inputs: HTRA2 (activates)
- CYCS: 
   inputs: SLC25A31 (activates)
- CASP9: 
   inputs: CYCS (activates)
- CASP9: 
   inputs: APAF1 (activates)
- CASP3: 
   inputs: CASP9 (activates)